WEE1: pathway-derived functional interactions
Reactome functional interaction network. Organism: Homo sapiens.

- WEE1 acts on [activation, catalysis, inhibition] CDK1.
- WEE1 acts on [catalysis, inhibition] CCNA2.
- WEE1 acts on [catalysis, same complex, shared input] CDK2.
- WEE1 acts on and is acted on by [activation, catalysis] CCNB1.
- WEE1 is acted on by [activation, catalysis] PLK1.
- WEE1 is acted on by [activation, same complex, shared input] CABLES1.
- WEE1 is acted on by [catalysis] CHEK1.